Bmp2.L dimerization and cleavage
Organism: Xenopus laevis
Type: Gene Ontology causal activity model

Activities:
1. protein heterodimerization activity, enabled by bmp2.L [sequence similarity: PMID 39303917]
   input: bmp6.L [PMID 39303917]

Gene products: bmp2.L, bmp6.L